# ModE2 regulon

Organism: Comamonas testosteroni KF-1
Source: RegPrecise 3
Regulator type: Transcription factor
Regulation mode: repressor (activator)
Size: 3 genes in 2 operons
Method: comparative genomics reconstruction; positions are relative to the first gene's start codon

Regulated operons:
Operon modA-modB
  Site: AGTGTTATATTCCGTCAAATATAACGTG at -68 (score 5.9)
  modA (CtesDRAFT_0892): Molybdenum ABC transporter, periplasmic molybdenum-binding protein ModA (TC 3.A.1.8.1)
  modB (CtesDRAFT_0893): Molybdenum transport system permease protein ModB (TC 3.A.1.8.1)
Operon COG1720
  Site: CACGTTATATTTGACGGAATATAACACT at -50 (score 5.9)
  COG1720 (CtesDRAFT_0891): Conserved hypothetical protein

Biological process: Molybdopterin biosynthesis
Effector: Molybdate
Regulator family: ModE
Regulator locus tag: CtesDRAFT_0896
Regulog: ModE2 - Comamonadaceae
